SynGO synapse annotation of Grn
GO-CAM causal activity model. Organism: Rattus norvegicus.
Rationale: Rabbit Anti-PGRN antibody (Invitrogen) labels puncta colocalizing with the postsynaptic marker PSD-95 and the presynaptic marker VGLUT-1 in hippocampal primary cultures at DIV 14 indicating the presence of Progranulin at excitatory glutamatergic synapses. As GFP-tagged Progranulin is shown to be transported in axons and dendrites (Fig. 2) its presence in pre-and postsynaptic compartments can be assumed. 18/01/2021 Dnyanada: The anti-PGRN antibody shows a similar pattern of expression as GFP-PGRN indicating that the antibody might be specific for endogenous PGRN (also shown in S1). The paper shows colocalization with both pre and postsynaptic markers: vGlut1 and PSD95 (arrowheads), however, due to insufficient resolution of the images, the term "synapse" was used.. Experimental description: Primary hippocampal cultures were prepared from embryonic day 18 (E18) Sprague Dawley rats as previously described (p. 5419)

Annotated activities:
1. activity of Grn [cell-based assay, confocal microscopy, immunodetection assay: PMID 24046442]
   occurs in: synapse (part of glutamatergic synapse (part of hippocampal formation)) [PMID 24046442]

Gene products: Grn